MNXR152189: murein crosslinking transpeptidase 1B:(A2pm->A2pm) (periplasm)

Reaction: D-alanyl-D-alanine (MNXM1364010) + Two disacharide linked murein units, pentapeptide corsslinked tripeptide (A2pm->A2pm) (middle of chain) (MNXM5970) = peptidoglycan dimer with pentapeptide stems (meso-diaminopimelate containing) (MNXM741012)
Not balanced or not checked.
Compounds:
- D-alanyl-D-alanine (MNXM1364010; chebi:57822), C6H12N2O3, charge 0, SMILES C[C@@H]([NH3+])C(=O)N[C@H](C)C(=O)[O-]
- Two disacharide linked murein units, pentapeptide corsslinked tripeptide (A2pm->A2pm) (middle of chain) (MNXM5970; biggM:murein5px3p), C74H112N14O39, charge -4, SMILES CC(=O)NC1=COC(CO)C2OC3OC(CO)C(OC4OC(CO)C(OC5OC(CO)C(O)C(O)C5NC(C)=O)C(OC(C)C(=O)NC(C)C(=O)NC(CCC(=O)[O-])C(=O)NC(CCCC([NH3+])C(=O)[O-])C(=O)NC(C(=O)[O-])CCCC(C(=O)NC(C)C(=O)NC(C)C(=O)[O-])NC(=O)C(CCC(=O)[O-])NC(=O)C(C)NC(=O)C(C)OC12)C4NC(C)=O)C(O)C3NC(C)=O
- peptidoglycan dimer with pentapeptide stems (meso-diaminopimelate containing) (MNXM741012; metacycM:CPD0-2283), C80H126N16O43, charge -4, SMILES CC(=O)N[C@@H]1[C@@H](O[C@H](C)C(=O)N[C@@H](C)C(=O)N[C@H](CCC(=O)N[C@@H](CCC[C@@H]([NH3+])C(=O)[O-])C(=O)N[C@H](C)C(=O)N[C@H](C)C(=O)[O-])C(=O)[O-])[C@H](O[C@@H]2O[C@H](CO)[C@@H](OC3O[C@H](CO)[C@@H](O[C@@H]4O[C@H](CO)[C@@H](O)[C@H](O)[C@H]4NC(C)=O)[C@H](O[C@H](C)C(=O)N[C@@H](C)C(=O)N[C@H](CCC(=O)N[C@@H](CCC[C@@H]([NH3+])C(=O)[O-])C(=O)N[C@H](C)C(=O)N[C@H](C)C(=O)[O-])C(=O)[O-])[C@H]3NC(C)=O)[C@H](O)[C@H]2NC(C)=O)[C@@H](CO)O[C@@H]1O

The same reaction in each source database:
- ModelSEED rxn08888 (murein crosslinking transpeptidase 1B:(A2pm->A2pm) (periplasm); MCTP1Bpp; murein crosslinking transpeptidase 1B:(A2pm->A2pm)): two linked disacharide pentapeptide murein units (uncrosslinked, middle of chain) = Ala-Ala + two disacharide linked murein units, pentapeptide corsslinked tripeptide (A2pm->A2pm) (middle of chain)
